oxamyl
Sturnus vulgaris, Comparative Toxicogenomics Database, MeSH C011960

Oxamyl results in decreased activity of protein:
- ACHE, BCHE (PMID 10871426)

Interactions in context:
- BCHE protein affects the susceptibility to oxamyl (PMID 10871426)
